MNXR180562: JM_Cre_629

Reaction: ATP [side 1] + L-serine [side 1] = ADP [side 1] + Chlorplastic Serine [side 2]
Not balanced or not checked. Transport between compartments.

The same reaction in each source database:
- ModelSEED rxn34110 (JM_Cre_629): ATP [inside] + L-Serine [inside] = ADP [inside] + Chlorplastic Serine [outside]
